Equation: 2 D-glyceraldehyde 3-phosphate = 4-(hydroxymethyl)-2-furancarboxaldehyde phosphate + phosphate + 2 H2O
Left side:
- 2 x D-glyceraldehyde 3-phosphate [D-glyceraldehyde 3-phosphate(2−)]: CHEBI:59776; formula C3H5O6P, charge -2; SMILES O=C[C@H](O)COP(=O)([O-])[O-]
Right side:
- 4-(hydroxymethyl)-2-furancarboxaldehyde phosphate [4-(phosphooxymethyl)-2-furancarboxaldehyde(2−)]: CHEBI:83407; formula C6H5O6P, charge -2; SMILES O=Cc1cc(COP(=O)([O-])[O-])co1
- phosphate [hydrogenphosphate]: CHEBI:43474; formula HO4P, charge -2; SMILES O=P([O-])([O-])O
- 2 x H2O [water]: CHEBI:15377; formula H2O, charge 0; SMILES O
Reaction SMILES (left to right): [H]C(=O)[C@H](O)COP(=O)([O-])[O-].[H]C(=O)[C@H](O)COP(=O)([O-])[O-]>>[H]C(=O)C1=CC(COP(=O)([O-])[O-])=CO1.O=P([O-])([O-])O.[H]O[H].[H]O[H]
Status: approved, chemically balanced.

Enzymes curated in Swiss-Prot (18 proteins, 18 organisms):
- Methanocaldococcus jannaschii (strain ATCC 43067 / DSM 2661 / JAL-1 / JCM 10045 / NBRC 100440) (Methanococcus jannaschii): mfnB (Q58499; experimental; PMID:25905665)
- Archaeoglobus fulgidus (strain ATCC 49558 / DSM 4304 / JCM 9628 / NBRC 100126 / VC-16): mfnB (O28087; by sequence model)
- Kitasatospora aureofaciens (Streptomyces aureofaciens): (Q9X4H5; by similarity)
- Methanobrevibacter smithii (strain ATCC 35061 / DSM 861 / OCM 144 / PS): mfnB (A5UNQ5; by sequence model)
- Methanococcus aeolicus (strain ATCC BAA-1280 / DSM 17508 / OCM 812 / Nankai-3): mfnB (A6UU96; by sequence model)
- Methanococcus maripaludis (strain C5 / ATCC BAA-1333): mfnB (A4FY92; by sequence model)
- Methanococcus maripaludis (strain C6 / ATCC BAA-1332): mfnB (A9A7Q1; by sequence model)
- Methanococcus maripaludis (strain C7 / ATCC BAA-1331): mfnB (A6VK15; by sequence model)
- Methanococcus maripaludis (strain DSM 14266 / JCM 13030 / NBRC 101832 / S2 / LL): mfnB (Q6LZC1; by sequence model)
- Methanococcus vannielii (strain ATCC 35089 / DSM 1224 / JCM 13029 / OCM 148 / SB): mfnB (A6USK6; by sequence model)
- Methanopyrus kandleri (strain AV19 / DSM 6324 / JCM 9639 / NBRC 100938): mfnB (Q8TUZ9; by sequence model)
- Methanosarcina acetivorans (strain ATCC 35395 / DSM 2834 / JCM 12185 / C2A): mfnB (Q8THS6; by sequence model)
- Methanosarcina barkeri (strain Fusaro / DSM 804): mfnB (Q46DH3; by sequence model)
- Methanosarcina mazei (strain ATCC BAA-159 / DSM 3647 / Goe1 / Go1 / JCM 11833 / OCM 88) (Methanosarcina frisia): mfnB (Q8PXV2; by sequence model)
- Methanothermobacter thermautotrophicus (strain ATCC 29096 / DSM 1053 / JCM 10044 / NBRC 100330 / Delta H) (Methanobacterium thermoautotrophicum): mfnB (O26244; by sequence model)
- Methylorubrum extorquens (Methylobacterium dichloromethanicum) (Methylobacterium extorquens): (Q8GEK8; by similarity)
- Streptomyces coelicolor (strain ATCC BAA-471 / A3(2) / M145): SCO6440 (Q9ZBH3; by similarity)
- Streptomyces griseus subsp. griseus (strain JCM 4626 / CBS 651.72 / NBRC 13350 / KCC S-0626 / ISP 5235): SGR_6403 (B1W5S5; by similarity)

Literature: PMID:24977328, PMID:25372812, PMID:25211225, PMID:25905665

Enzyme classification: EC 4.2.3.153, (5-formylfuran-3-yl)methyl phosphate synthase
Cross-references: MetaCyc RXN-15946; KEGG R10935
Rhea entry RHEA:43536.
